RTTN
Organism: Homo sapiens
Identifier: Q86VV8
Protein name: Rotatin

Regulation collected from pathway and interaction resources:
1. AR (Androgen receptor) regulates transcription of RTTN [HTRIdb; PMID 20610535]

Intercellular roles and location: intracellular